Paper: PMC8618327
Pathway figure: Focused Review of Synthetic Applications of Lawesson’s Reagent in Organic Synthesis
